Pathway figure: Myostatin-dependent cell signaling involves SMAD and mitogen-activated protein (MAP) kinase pathways
Paper: Stress Urinary Incontinence: An Unsolved Clinical Challenge. Niklas Harland, et al. Biomedicines. 2023 Sep;11(9):2486. PMC10525672, F5
Possible Homo sapiens genes, matched automatically to the figure's text: SOD1, ACVR2B, ACVR1B, KRAS, HRAS, NRAS, MAP2K7, MAP2K1, MAP2K2, EPHB2, MAPK1, MAPK3, MAP3K7, NR2C2, MAPK8, MAPK9, MAPK10, CRK, MAPK14, AIMP2, GRAP2, AHSA1, POLDIP2, MAPK11, MAPK12, MAPK13, SMAD2, SMAD4

Caption: Myostatin-dependent cell signaling involves SMAD and mitogen-activated protein (MAP) kinase pathways. Myostatin id, a member of the TGF-beta family, therefore uses basically the same signal transduction pathways (compare Figure 1). A significant difference to other members of the TGF family of cytokines is that myostatin inhibits proliferation and differentiation of myogenic progenitor cells. In addition to the classical SMAD-dependent signaling, myostatin binding to the Act receptor II B induces activation of two kinase pathways relaying signals via Ras–Mek-Erk1/2 and Tak1–Mkk to p38MAP kinases or through Jnk. Erk, p38MAP kinase, and Jnk interact in the cell nucleus with transcription factors and there modulate the expression of myostatin target genes.
